# AdcR regulon

Organism: Streptococcus equi subsp. zooepidemicus MGCS10565
Source: RegPrecise 3
Regulator type: Transcription factor
Regulation mode: repressor
Size: 14 genes in 10 operons
Method: comparative genomics reconstruction; positions are relative to the first gene's start codon

Regulated operons:
- rpsN2. Site: TCTTAACTGGTTAATG at -17 (score 5). Genes: rpsN2 (Sez_0290): Small subunit ribosomal protein S14, zinc-independent.
- adcA. Site: ACTTAACCAGTAAATA at -55 (score 5.6). Genes: adcA (Sez_0736): Zinc ABC transporter, substrate-binding protein.
- adcR-adcC-adcB. Site: AATTAACTGGTTAATG at -30 (score 5.7). Genes: adcR (Sez_0103): Zinc homeostasis trancsriptional regulator AdcR, MarR family; adcC (Sez_0104): Zinc ABC transporter, ATP-binding protein; adcB (Sez_0105): Zinc ABC transporter, permease protein.
- cspZ. Site: AGTTAACTGGTTAATT at -23 (score 5.3). Genes: cspZ (Sez_1802): Emm-like cell surface protein.
- cspZ. Site: TCTTAACTAGTTAAGT at -306 (score 5.2). Genes: cspZ (Sez_1737): Emm-like cell surface protein.
- inlA2. Site: TATTAACTGGTTAAGT at -45 (score 5.5). Genes: inlA2 (Sez_1790): Predicted internalin A precursor.
- inlA. Sites: AATTAACTAGTTAATA at -48 (score 5.9); ATTTAACTAGTTAATT at -28 (score 5.3). Genes: inlA (Sez_0679): Predicted internalin A precursor.
- adhB1. Site: ACTTAACTGGTTAAGT at -135 (score 5.6). Genes: adhB1 (Sez_0046): Alcohol dehydrogenase, zinc dependent (EC 1.1.1.1).
- lmb2-phtD2. Site: CATTAACTAGTTAAGA at -18 (score 5.2). Genes: lmb2 (Sez_1018): Laminin-binding surface lipoprotein; phtD2 (Sez_1017): Histidine triad protein.
- lmb-phtD. Site: AATTAACCGGTTCATA at -24 (score 5.3). Genes: lmb (Sez_1736): Laminin-binding surface lipoprotein; phtD (Sez_1735): Histidine triad protein.

Biological process: Zinc homeostasis
Effector: Zinc ion, (Zn2+)
Regulator family: MarR
Regulator locus tag: Sez_0103
Regulog: AdcR - Streptococcaceae
